Possible Homo sapiens genes, matched automatically to the figure's text: TLR4, IRF6, NFKB1, CRK, MAPK14, MAPK1, AIMP2, GRAP2, AHSA1, POLDIP2, MAPK11, MAPK12, MAPK13, EPHB2, MAPK3, MAPK8, MAPK9, MAPK10, IL6, IL1A, IL1B, TNF, PTGS2

Caption: Schematic summarizing the effect of rhKAI1/CD82 against LPS-stimulated inflammatory response in macrophages. rhKAI1/CD82 attenuates M1 macrophage polarization on LPS-stimulated RAW264.7 cells via blocking TLR4/JNK/NF-κB signal pathway
Paper: Recombinant human KAI1/CD82 attenuates M1 macrophage polarization on LPS-stimulated RAW264.7 cells via blocking TLR4/JNK/NF-κB signal pathway. Hyesook Lee, et al. BMB Rep. 2023 Jun 30;56(6). PMC10315567, F4
Pathway figure: Schematic summarizing the effect of rhKAI1/CD82 against LPS-stimulated inflammatory response in macrophages
